tetrahydrodipicolinate (cpd02465) in ModelSEED biochemistry

formula C7H7NO4, charge -2, mass 169.0; SMILES O=C([O-])C1=N[C@H](C(=O)[O-])CCC1; InChIKey CXMBCXQHOXUCEO-BYPYZUCNSA-L

Synonyms: (2S)-2,3,4,5-tetrahydropyridine-2,6-dicarboxylate; (S)-2,3,4,5-tetrahydrodipicolinate; (S)-2,3,4,5-tetrahydropyridine-2,6-dicarboxylate; (S)-2,3,4,5-Tetrahydropyridine-2,6-dicarboxylate; 2,3,4,5-Tetrahydrodipicolinate; 2,3,4,5-tetrahydrodipicolinate; 2-3-4-5-Tetrahydrodipicolinate; L-2,3,4,5-Tetrahydrodipicolinate

KEGG C03972; MetaCyc DELTA1-PIPERIDEINE-2-6-DICARBOXYLATE; ChEBI 16845; BiGG thdp

Formed in:
- L-2-Amino-6-oxopimelate => H2O + H+ + tetrahydrodipicolinate (rxn03012, EC 3.5.99.-)
- 2-Oxoglutarate + LL-2,6-Diaminopimelate => H2O + L-Glutamate + H+ + tetrahydrodipicolinate (rxn07441, EC 2.6.1.83)
- NADH + H+ + (2S,4S)-4-Hydroxy-2,3,4,5-tetrahydrodipicolinate => H2O + NAD + tetrahydrodipicolinate (rxn39451, EC 1.17.1.8)
- NADPH + H+ + (2S,4S)-4-Hydroxy-2,3,4,5-tetrahydrodipicolinate => H2O + NADP + tetrahydrodipicolinate (rxn39452)
- tabtoxinine-beta-lactam => tetrahydrodipicolinate (rxn48531)
Consumed in:
- NAD + tetrahydrodipicolinate <=> NADH + H+ + Dihydrodipicolinate (rxn02928, EC 1.3.1.26)
- NADP + tetrahydrodipicolinate <=> NADPH + H+ + Dihydrodipicolinate (rxn02929, EC 1.3.1.26)
- H2O + Acetyl-CoA + tetrahydrodipicolinate <=> CoA + L-2-Acetamido-6-oxopimelate (rxn03030, EC 2.3.1.89)
- H2O + Succinyl-CoA + tetrahydrodipicolinate <=> CoA + N-Succinyl-L-2-amino-6-oxopimelate (rxn03031, EC 2.3.1.117)
- NADPH + NH3 + 2 H+ + tetrahydrodipicolinate <=> NADP + meso-2,6-Diaminopimelate (rxn10484)
- Acetyl-CoA + tetrahydrodipicolinate <=> CoA + N-acetyl-L-2-amino-6-oxopimelase (rxn11047)
- tetrahydrodipicolinate + NAD-P-OR-NOP <=> H+ + Dihydrodipicolinate + NADH-P-OR-NOP (rxn19543, EC 1.3.1.26)
- L-Glutamate + tetrahydrodipicolinate => 2-Oxoglutarate + LL-2,6-Diaminopimelate (rxn30924)
- H2O + tetrahydrodipicolinate + NAD-P-OR-NOP <=> H+ + (2S,4S)-4-Hydroxy-2,3,4,5-tetrahydrodipicolinate + NADH-P-OR-NOP (rxn44123, EC 1.17.1.8)
- 2 H2O + NADP + meso-2,6-Diaminopimelate + tetrahydrodipicolinate <=> NADPH + NH3 + 2 L-2-Amino-6-oxopimelate (rxn50161)